7-cyano-7-deazaguanine biosynthesis in Nautilia profundicola (strain ATCC BAA-1463 / DSM 18972 / AmH)

Class: Purine metabolism

Member: 7-cyano-7-deazaguanine synthase, gene queC (NAMH_0791), UniProt B9L986, EC 6.3.4.20
  7-carboxy-7-carbaguanine + NH4(+) + 2 ATP => 7-cyano-7-carbaguanine + 2 AMP + 2 diphosphate + 2 H(+) [RHEA:27982]
  7-carboxy-7-carbaguanine + ATP + H(+) => 7-carboxyadenylyl-7-carbaguanine + diphosphate [RHEA:85175]
  7-carboxyadenylyl-7-carbaguanine + NH4(+) => 7-amido-7-carbaguanine + AMP + 2 H(+) [RHEA:85179]
  7-amido-7-carbaguanine + ATP => 7-iminomethyladenylyl-7-carbaguanine + diphosphate [RHEA:85183]
  7-iminomethyladenylyl-7-carbaguanine => 7-cyano-7-carbaguanine + AMP + H(+) [RHEA:85187]
  Cofactors: Zn(2+)
  Evidence for the pathway: by sequence model
